ribonuclease E (rne, PA2976); also called ams

Organism: Pseudomonas aeruginosa PAO1
Location: Cytoplasmic
General function: RNA metabolic process, RNA processing
Specific function: RNA binding, ribonuclease activity, ribonuclease E activity

Reactions
RNase G degradation substrate mRNA + H2O => 2 a single-stranded RNA
a polycistronic tRNA precursor + H2O => a tRNA precursor with a 5' extension and a long 3' trailer + a partially processed polycistronic tRNA precursor
9S rRNA + 2 H2O => 5S rRNA + 2 a single-stranded RNA
RNase E degradation substrate mRNA + n H2O => n a single-stranded RNA
RNase E mRNA processing substrate + n H2O => RNase E processing product mRNA + n a single-stranded RNA
a polycistronic tRNA precursor + H2O => a tRNA precursor with a 5' extension and a short 3' extension + a partially processed polycistronic tRNA precursor

Gene Ontology
Function: RNA binding; ribonuclease activity; ribonuclease E activity
Process: RNA metabolic process; RNA processing